Pyruvate dehydrogenase phosphatase regulatory subunit, mitochondrial (gene PDPR, UniProt Q8NCN5, HMDBP08787, locus 16q22.1); also called PDPr

Organism: Homo sapiens
Location: Mitochondrion matrix
General function: Involved in oxidoreductase activity
Specific function: Decreases the sensitivity of PDP1 to magnesium ions, and this inhibition is reversed by the polyamine spermine
Domains: DAO (PF01266), GCV_T (PF01571), GCV_T_C (PF08669)

Associated metabolites:
Magnesium; Spermine; Spermidine; Norspermidine; N1-Acetylspermine; Putrescine

Gene Ontology:
Component: cytoplasm; intracellular part; cell part
Function: transferase activity, transferring one-carbon groups; methyltransferase activity; oxidoreductase activity; aminomethyltransferase activity; catalytic activity; transferase activity
Process: metabolic process; cellular metabolic process; cellular amino acid and derivative metabolic process; cellular amino acid metabolic process; serine family amino acid metabolic process; glycine metabolic process; glycine catabolic process

References:
PMID 14702039, PMID 15489334, PMID 17974005, PMID 12056414